Reaction: NTP + Single-stranded DNA <-> ssDNA/pppN(pN) hybrid + Diphosphate (SABIO-RK)

Pyrococcus abyssi: enzyme (EC 2.7.7.n16).
  NTP + Single-stranded DNA => ssDNA/pppN(pN) hybrid + Diphosphate; rate law Michaelis-Menten; recombinant; pH 8, 60 °C; concentration(Mn2+) 0.005 M, concentration(Single-stranded DNA) 7.5e-09 M, concentration(Mg2+) 0.01 M, concentration(NTP) 1e-06 to 0.0005 M, Vmax 1.467e-14 mol/s, Km(NTP) 0.0275 M